Polyamine biosynthetic pathway in Arabidopsis
Differential Regulation of Root Arginine Catabolism and Polyamine Metabolism in Clubroot-Susceptible and Partially Resistant Arabidopsis Genotypes. Mélanie Jubault, et al. Plant Physiol. 2008 Apr;146(4):2008-2019. PMC2287367, F1

Polyamine biosynthetic pathway in Arabidopsis. ADC, Arg decarboxylase; AIH, agmatine iminohydrolase; CPA, N-carbamoylputrescine amidohydrolase; SPDS, spermidine synthase; SPMS, spermine synthase; SAMDC, S-adenosyl-Met decarboxylase.
